PEX7
Organism: Homo sapiens
Identifier: O00628
Protein name: Peroxisomal targeting signal 2 receptor

Regulation collected from pathway and interaction resources:
PEX14 (Peroxisomal membrane protein PEX14) activates PEX7 [HPRD, SIGNOR, SPIKE; PMID 10212238, 15798189, 16189514]
hsa-miR-27a targets the mRNA of PEX7 [miRecords; PMID 19440384]
Binding partners, no direction known: PEX5 [HINT, HPRD, Lit-BM-17, SPIKE; PMID 11546814, 11865044, 30375424, 22002062, 16189514]; PHYH [BioGRID, HINT, HPRD, SPIKE; PMID 9326939, 33961781, 16189514]

Intercellular roles and location: intracellular